# D-arabino-hex-3-ulose-6-phosphate formaldehyde-lyase (D-ribulose-5-phosphate-forming)
KEGG reaction R05338

[Equation]
D-Ribulose 5-phosphate + Formaldehyde <=> D-arabino-Hex-3-ulose 6-phosphate

[Compounds]
* Formaldehyde (C00067, CH2O)
* D-Ribulose 5-phosphate (C00199, C5H11O8P)
* D-arabino-Hex-3-ulose 6-phosphate (C06019, C6H13O9P)

[Substrate-product pairs]
* Formaldehyde / D-arabino-Hex-3-ulose 6-phosphate (RC00421)
* D-Ribulose 5-phosphate / D-arabino-Hex-3-ulose 6-phosphate (RC00422)

[Pathways]
* Pentose phosphate pathway (map00030)
* Methane metabolism (map00680)
* Metabolic pathways (map01100)
* Microbial metabolism in diverse environments (map01120)
* Carbon metabolism (map01200)
* Biosynthesis of amino acids (map01230)

[Modules]
* Formaldehyde assimilation, ribulose monophosphate pathway (M00345)
* Pentose phosphate pathway, archaea, fructose-6P => ribose-5P (M00580)

[Enzymes]
* 3-hexulose-6-phosphate synthase (EC 4.1.2.43)

[Orthologs]
* 3-hexulose-6-phosphate synthase (hxlA, K08093)
* bifunctional enzyme Fae/Hps (fae-hps, K13812)
* 3-hexulose-6-phosphate synthase / 6-phospho-3-hexuloisomerase (hps-phi, K13831)

[Cross-references]
* RHEA: 25204
